Ptprs
Organism: Mus musculus
Protein name: Receptor-type tyrosine-protein phosphatase S

Ligands in cell-cell communication lists:
1. Ptn (Pleiotrophin): listed by Baccin 2020, Cain 2020, Ding 2016, LIANA mouse consensus, NicheNet v1, OmniPath ligrecextra, Skelly 2018, Yuzwa 2016; predicted; GrowthFactor; secreted ligand; curators' verdict: incorrect; PMID 16713569, 16169070
2. Hspg2 (Basement membrane-specific heparan sulfate proteoglycan core protein): listed by Baccin 2020, Cain 2020, CellTalkDB, LIANA mouse consensus, NicheNet v1, Skelly 2018; ecm ligand; curators' verdict: correct; PMID 22956273, 11865065
3. Lrrc4b (Leucine-rich repeat-containing protein 4B): listed by CellChatDB v2, ConnectomeDB2025, LIANA mouse consensus, OmniPath ligrecextra; PTPR signalling; cell-cell contact; inferred from the human pair; PMID 29674953, 23916315, 20139422, 23345436, 29934346
4. Slitrk1 (SLIT and NTRK-like protein 1): listed by CellChatDB v2, ConnectomeDB2025, LIANA mouse consensus, OmniPath ligrecextra; SLITRK signalling; secreted signaling; inferred from the human pair; PMID 30648269, 30822649, 23345436, 29934346, 32589946
5. Slitrk2 (SLIT and NTRK-like protein 2): listed by CellChatDB v2, ConnectomeDB2025, LIANA mouse consensus, OmniPath ligrecextra; SLITRK signalling; secreted signaling; inferred from the human pair; PMID 30648269, 30822649, 23345436
6. Slitrk6 (SLIT and NTRK-like protein 6): listed by CellChatDB v2, ConnectomeDB2025, LIANA mouse consensus, OmniPath ligrecextra; SLITRK signalling; secreted signaling; inferred from the human pair; PMID 30648269, 30822649, 29934346
7. Col18a1 (Collagen alpha-1(XVIII) chain): listed by Baccin 2020, ConnectomeDB2025, LIANA mouse consensus; inferred from the human pair; ecm ligand; curators' verdict: correct; PMID 11865065
8. Lrfn4 (Leucine-rich repeat and fibronectin type-III domain-containing protein 4): listed by CellChatDB v2, ConnectomeDB2025, OmniPath ligrecextra; PTPR signalling; cell-cell contact; inferred from the human pair; PMID 29674953, 23916315, 26321637, 32822567
9. Lrfn5 (Leucine-rich repeat and fibronectin type-III domain-containing protein 5): listed by CellChatDB v2, ConnectomeDB2025, OmniPath ligrecextra; PTPR signalling; cell-cell contact; stimulation; PMID 29674953, 23916315, 27225731, 32822567
10. Agrn (Agrin): listed by ConnectomeDB2025, NicheNet v1; inferred from the human pair; predicted; PMID 11865065
11. Lrrtm4 (Leucine-rich repeat transmembrane neuronal protein 4): listed by CellChatDB v2, ConnectomeDB2025; PTPR signalling; cell-cell contact; inferred from the human pair; PMID 31995730, 25624497
12. Ntrk3 (NT-3 growth factor receptor): listed by ConnectomeDB2025, LIANA mouse consensus; PMID 21262467
13. Slitrk3 (SLIT and NTRK-like protein 3): listed by ConnectomeDB2025, LIANA mouse consensus; inferred from the human pair; PMID 23345436
14. Slitrk4 (SLIT and NTRK-like protein 4): listed by CellChatDB v2, OmniPath ligrecextra; SLITRK signalling; secreted signaling; PMID 30648269, 30822649
15. Slitrk5 (SLIT and NTRK-like protein 5): listed by CellChatDB v2, OmniPath ligrecextra; SLITRK signalling; secreted signaling; PMID 30648269, 30822649
16. Tnf (Tumor necrosis factor): listed by LIANA mouse consensus, NicheNet v1; predicted
17. A0A0R4J1T4: listed by OmniPath ligrecextra; PMID 25624497
18. E9PZ16: listed by OmniPath ligrecextra; stimulation; PMID 11865065
19. Gpc4 (Glypican-4): listed by ConnectomeDB2025; inferred from the human pair; PMID 29934346
20. Il1rapl1 (Interleukin-1 receptor accessory protein-like 1): listed by LIANA mouse consensus
21. M0QWP1: listed by OmniPath ligrecextra; PMID 11865065
22. Omg (Oligodendrocyte-myelin glycoprotein): listed by ConnectomeDB2025; inferred from the human pair; PMID 36178190
23. Ptprm (Receptor-type tyrosine-protein phosphatase mu): listed by NicheNet v1; predicted